Reaction: dTDP-D-olivose:compound-100-1 O-beta-D-olivosyltransferase
KEGG reaction R06660

[Equation]
100-1 + dTDP-D-olivose <=> Urdamycin B + dTDP

[Compounds]
- dTDP (C00363, C10H16N2O11P2)
- dTDP-D-olivose (C11923, C16H26N2O14P2)
- 100-1 (C12405, C31H34O10)
- Urdamycin B (C12406, C37H44O13)

[Substrate-product pairs]
- dTDP / dTDP-D-olivose (RC00005)
- 100-1 / Urdamycin B (RC00049)

[Pathways]
- Biosynthesis of type II polyketide products (map01057)
- Biosynthesis of secondary metabolites (map01110)

[Enzymes]
- (EC 2.4.1.-)

[Orthologs]
- glycosyltransferase (urdGT1b, K15939)

[Comment]
- glycosyltransferase, UrdGT1b
